UMP biosynthesis via de novo pathway in Acinetobacter baumannii (strain SDF)

Class: Pyrimidine metabolism

Sub-pathway: (S)-dihydroorotate from bicarbonate
Step 2 of 3: Aspartate carbamoyltransferase catalytic subunit, gene pyrB (ABSDF1477), UniProt B0VLH2, EC 2.1.3.2
  carbamoyl phosphate + L-aspartate = N-carbamoyl-L-aspartate + phosphate + H(+) [RHEA:20013]
  Function: Catalyzes the condensation of carbamoyl phosphate and aspartate to form carbamoyl aspartate and inorganic phosphate, the committed step in the de novo pyrimidine nucleotide biosynthesis pathway.
  Evidence for the pathway: by sequence model
Step 3 of 3: Dihydroorotase, gene pyrC (ABSDF1373), UniProt B0VKW9, EC 3.5.2.3
  (S)-dihydroorotate + H2O = N-carbamoyl-L-aspartate + H(+) [RHEA:24296]
  Cofactors: Zn(2+)
  Evidence for the pathway: by sequence model

Sub-pathway: orotate from (S)-dihydroorotate (quinone route)
Step 1 of 1: Dihydroorotate dehydrogenase (quinone), gene pyrD (ABSDF1275), UniProt B0VKB8, EC 1.3.5.2
  (S)-dihydroorotate + a quinone = orotate + a quinol [RHEA:30187]
  Cofactors: FMN
  Location: Cell membrane; Peripheral membrane protein
  Evidence for the pathway: by sequence model

Sub-pathway: UMP from orotate
Step 2 of 2: Orotidine 5'-phosphate decarboxylase, gene pyrF (ABSDF1741), UniProt B0VN04, EC 4.1.1.23
  orotidine 5'-phosphate + H(+) = UMP + CO2 [RHEA:11596]
  Function: Catalyzes the decarboxylation of orotidine 5'-monophosphate (OMP) to uridine 5'-monophosphate (UMP).
  Evidence for the pathway: by sequence model
